RNA polymerase II (RNA polymerase II whole complex)
Signalling relations curated in SPIKE. Organism: Homo sapiens.
It catalyzes the transcription of DNA to synthesize precursors of mRNA and most snRNA and microRNA.[ A 550 kDa complex of 12 subunits

- Complex with members: POLR2A, POLR2B, POLR2C, POLR2D, POLR2E, POLR2F, POLR2L, POLR2K, POLR2J, POLR2I, POLR2H, POLR2G
- Upstream: P-TEFb complex activates (+) RNA polymerase II by phosphorylation, acting on POLR2A [Price 2000, PMID 10733565] [Sano 2004, PMID 15514168]
- Upstream: H2A inhibits (-) RNA polymerase II, acting on POLR2L [Zhou 2008, PMID 18206970]
- Upstream: metCpGs inhibits (-) RNA polymerase II by mrna stability, acting on POLR2L [Tao 2010, PMID 20161795]
- Upstream: CUL5-elongin-A-B-C-RBX1 inhibits (-) RNA polymerase II by mrna stability, acting on POLR2L [Harreman 2009, PMID 19920177]
- Upstream: DNA helix distortion inhibits (-) RNA polymerase II, acting on POLR2L [Auclair 2009, PMID 19440044]
- Upstream: NEDD4 inhibits (-) RNA polymerase II by ubiquitination, acting on POLR2L [Anindya 2007, PMID 17996703]
- Upstream: CDK7 activates (+) RNA polymerase II by phosphorylation, acting on POLR2A [Johnson 2010, PMID 20932174]
- Upstream: CDK9 activates (+) RNA polymerase II by phosphorylation, acting on POLR2A [Johnson 2010, PMID 20932174]
- Interacts with: TCEA2 (IP) [PMID 17913884]; PAF [PMID 19906718]; CpG islands (CHIP) [PMID 17632051, 19308066]; XAB2 (IP) [PMID 10944529]